Organism: Dendrobium officinale (Orchid)

Sub-pathway: alpha-D-mannose 1-phosphate from D-fructose 6-phosphate
Step 2 of 2: Phosphomannomutase, gene PMM, UniProt A0A0U1WZ18, EC 5.4.2.8
  alpha-D-mannose 1-phosphate = D-mannose 6-phosphate [RHEA:11140] PMID:27987037
  Cofactors: Mg(2+)
  Location: Cytoplasm
  Function: Catalyzes the interconversion of mannose-6-phosphate to mannose-1-phosphate, the precursor for the synthesis of GDP-mannose (Probable). GDP-mannose is an essential sugar nucleotide for the synthesis of D-mannose-containing cell wall polysaccharides (galactomannans and glucomannans), glycolipids, glycoproteins and the antioxidant L-ascorbate (Probable). Involved in the biosynthesis of ascorbate and polysaccharides in response to abiotic stress during seed germination (PubMed:27987037).
  Evidence for the pathway: curator inference

Pathway: GDP-alpha-D-mannose biosynthesis (nucleotide-sugar biosynthesis) in Dendrobium officinale (Orchid).
